Pathway figure: Cognitive impairment mediated by the Reelin-Fyn-NR2B signaling pathway in 12-month-old ApoE4-TR mice that underwent early-life early CUMS intervention
Paper: Early-life stress leads to impaired spatial learning and memory in middle-aged ApoE4-TR mice. Lan-yan Lin, et al. Mol Neurodegener. 2016;11:51. PMC4941053, Fig. 10
Possible Homo sapiens genes, matched automatically to the figure's text: CREB3L2, CREB3L3, CREB3L4, LRP8, CREB3, CREB3L1, ATF1, GRIN2D, GRIN2B, APOE, GRIN3A, GRIN3B, DLG4, CREB1, ATF2, CREM, GRIN1, DAB1, FYN, CREB5, GRIN2C, GRIN2A

Caption: The cognitive impairment mediated by the Reelin-Fyn-NR2B signaling pathway in 12-month-old ApoE4-TR mice that underwent early-life early CUMS intervention. ApoE secreted by astrocytes and Reelin produced by GABAergic neurons compete to bind to ApoER2 in neurons. Reelin binding to ApoER2 sequentially induces the activation of Dab1, SRC family tyrosine kinases (Fyn) and NMDAR2B subunits, which in turn promote the influx of Ca2+ and expression of the cognition-associated proteins. Following early-life CUMS intervention, the number of GABAergic neurons and the level of Reelin in the prefrontal cortex and the DG of the hippocampus of the 12-month-old ApoE4-TR mice, compared with those of other groups, are reduced, thus down-regulating the activation of Fyn/p-NR2B
